# Glycogen [starch] synthase, liver (GYS2, UniProt P54840)

Organism: Homo sapiens
EC: 2.4.1.11

## Reactions catalysed
Uridine diphosphate glucose => Amylose + Uridine 5'-diphosphate

## Function
Transfers the glycosyl residue from UDP-Glc to the non-reducing end of alpha-1,4-glucan.